Ribosome biogenesis in eukaryotes - Homo sapiens (human)
KEGG pathway hsa03008
Organism: Homo sapiens (human) (Eukaryotes > Animals > Mammals > Primates)
Class: Genetic Information Processing > Translation

Ribosomes are the cellular factories responsible for making proteins. In eukaryotes, ribosome biogenesis involves the production and correct assembly of four rRNAs and about 80 ribosomal proteins. It requires hundreds of factors not present in the mature particle. In the absence of these proteins, ribosome biogenesis is stalled and cell growth is terminated even under optimal growth conditions. The primary pre-rRNA transcript is assembled into the 90S pre-ribosome, which contains both 40S and 60S assembly factors. Within this complex, the pre-rRNA is cleaved. pre-60S ribosomes are subjected to several sequential processing steps in the nucleoplasm involving numerous assembly intermediates before it is exported to the cytoplasm and matured into the 60S ribosomal subunit. The pre-40S ribosome is matured to the small ribosomal subunit in the cytoplasm by cleavage.

[Genes]
- RNA5-8SN5 (100008587): RNA, 5.8S ribosomal N5 [K01986]
- RNA18SN5 (100008588): RNA, 18S ribosomal N5 [K01979]
- RNA28SN5 (100008589): RNA, 28S ribosomal N5 [K01982]
- RNA5S1 (100169751): RNA, 5S ribosomal 1 [K01981]
- RNA5S2 (100169753): RNA, 5S ribosomal 2 [K01981]
- RNA5S3 (100169754): RNA, 5S ribosomal 3 [K01981]
- RNA5S4 (100169755): RNA, 5S ribosomal 4 [K01981]
- RNA5S5 (100169756): RNA, 5S ribosomal 5 [K01981]
- RNA5S6 (100169757): RNA, 5S ribosomal 6 [K01981]
- RNA5S7 (100169758): RNA, 5S ribosomal 7 [K01981]
- RNA5S8 (100169759): RNA, 5S ribosomal 8 [K01981]
- RNA5S9 (100169760): RNA, 5S ribosomal 9 [K01981]
- RNA5S10 (100169761): RNA, 5S ribosomal 10 [K01981]
- RNA5S11 (100169762): RNA, 5S ribosomal 11 [K01981]
- RNA5S12 (100169763): RNA, 5S ribosomal 12 [K01981]
- RNA5S13 (100169764): RNA, 5S ribosomal 13 [K01981]
- RNA5S14 (100169765): RNA, 5S ribosomal 14 [K01981]
- RNA5S15 (100169766): RNA, 5S ribosomal 15 [K01981]
- RNA5S16 (100169767): RNA, 5S ribosomal 16 [K01981]
- RNA5S17 (100169768): RNA, 5S ribosomal 17 [K01981]
- RCL1 (10171): RNA terminal phosphate cyclase like 1 [K11108]
- 101929601: putative exonuclease GOR [K14570; EC 3.1.-.-]
- 101929627: putative exonuclease GOR [K14570; EC 3.1.-.-]
- MPHOSPH10 (10199): M-phase phosphoprotein 10 [K14559]
- AK6 (102157402): adenylate kinase 6 [K18532; EC 2.7.4.3]
- POP7 (10248): POP7 ribonuclease P/MRP subunit [K14527; EC 3.1.26.5]
- 102724159: periodic tryptophan protein 2 homolog [K14558]
- EMG1 (10436): EMG1 N1-specific pseudouridine methyltransferase [K14568; EC 2.1.1.260]
- NXF1 (10482): nuclear RNA export factor 1 [K14284]
- NOP56 (10528): NOP56 ribonucleoprotein [K14564]
- RPP30 (10556): ribonuclease P/MRP subunit p30 [K03539; EC 3.1.26.5]
- RPP38 (10557): ribonuclease P/MRP subunit p38 [K14523; EC 3.1.26.5]
- TBL3 (10607): transducin beta like 3 [K14555]
- RNA18SN1 (106631781): RNA, 18S ribosomal N1 [K01979]
- RNA5-8SN1 (106632260): RNA, 5.8S ribosomal N1 [K01986]
- RNA28SN1 (106632264): RNA, 28S ribosomal N1 [K01982]
- POP4 (10775): POP4 ribonuclease P/MRP subunit [K03538; EC 3.1.26.5]
- RPP40 (10799): ribonuclease P/MRP subunit p40 [K14530; EC 3.1.26.5]
- UTP14A (10813): UTP14A small subunit processome component [K14567]
- WDR3 (10885): WD repeat domain 3 [K14556]
- POP1 (10940): POP1 ribonuclease P/MRP subunit [K01164; EC 3.1.26.5]
- SNORD3F (109616983): small nucleolar RNA, C/D box 3F [K14483]
- SNORD3G (109616984): small nucleolar RNA, C/D box 3G [K14483]
- SNORD3J (109616985): small nucleolar RNA, C/D box 3J [K14483]
- SNORD3I (109616996): small nucleolar RNA, C/D box 3I [K14483]
- SNORD3E (109617015): small nucleolar RNA, C/D box 3E [K14483]
- SNORD3H (109617016): small nucleolar RNA, C/D box 3H [K14483]
- SNORD3K (109617017): small nucleolar RNA, C/D box 3K [K14483]
- RNA28SN4 (109864272): RNA, 28S ribosomal N4 [K01982]
- RNA18SN4 (109864273): RNA, 18S ribosomal N4 [K01979]
- RNA5-8SN4 (109864274): RNA, 5.8S ribosomal N4 [K01986]
- RNA18SN2 (109864280): RNA, 18S ribosomal N2 [K01979]
- RNA5-8SN2 (109864281): RNA, 5.8S ribosomal N2 [K01986]
- RNA28SN2 (109864282): RNA, 28S ribosomal N2 [K01982]
- RNA18SN3 (109910380): RNA, 18S ribosomal N3 [K01979]
- RNA5-8SN3 (109910381): RNA, 5.8S ribosomal N3 [K01986]
- RNA28SN3 (109910382): RNA, 28S ribosomal N3 [K01982]
- 124900922: small nucleolar RNA U3 [K14483]
- 124901220: small nucleolar RNA U3 [K14483]
- 124901221: small nucleolar RNA U3 [K14483]
- 124901505: small nucleolar RNA U3 [K14483]
- 124901506: small nucleolar RNA U3 [K14483]
- 124901507: small nucleolar RNA U3 [K14483]
- 124901508: small nucleolar RNA U3 [K14483]
- 124901509: small nucleolar RNA U3 [K14483]
- 124901858: small nucleolar RNA U3 [K14483]
- 124901859: small nucleolar RNA U3 [K14483]
- 124901860: small nucleolar RNA U3 [K14483]
- 124902100: small nucleolar RNA U3 [K14483]
- 124902101: small nucleolar RNA U3 [K14483]
- 124902595: small nucleolar RNA U3 [K14483]
- 124902596: small nucleolar RNA U3 [K14483]
- 124902847: small nucleolar RNA U3 [K14483]
- 124903435: small nucleolar RNA U3 [K14483]
- 124903436: small nucleolar RNA U3 [K14483]
- 124903594: small nucleolar RNA U3 [K14483]
- 124903595: small nucleolar RNA U3 [K14483]
- 124904151: small nucleolar RNA U3 [K14483]
- 124904381: small nucleolar RNA U3 [K14483]
- 124904666: small nucleolar RNA U3 [K14483]
- 124904668: small nucleolar RNA U3 [K14483]
- 124904669: small nucleolar RNA U3 [K14483]
- 124904802: small nucleolar RNA U3 [K14483]
- 124904804: small nucleolar RNA U3 [K14483]
- 124904983: small nucleolar RNA U3 [K14483]
- 124905065: small nucleolar RNA U3 [K14483]
- 124905290: small nucleolar RNA U3 [K14483]
- 124905291: small nucleolar RNA U3 [K14483]
- 124905292: small nucleolar RNA U3 [K14483]
- 124905415: small nucleolar RNA U3 [K14483]
- 124905422: 5S ribosomal RNA [K01981]
- 124905424: 5S ribosomal RNA [K01981]
- 124905425: 5S ribosomal RNA [K01981]
- 124905426: 5S ribosomal RNA [K01981]
- 124905427: 5S ribosomal RNA [K01981]
- 124905428: 5S ribosomal RNA [K01981]
- 124905429: 5S ribosomal RNA [K01981]
- 124905430: 5S ribosomal RNA [K01981]
- 124905431: 5S ribosomal RNA [K01981]
- 124905432: 5S ribosomal RNA [K01981]
- 124905433: 5S ribosomal RNA [K01981]
- 124905434: 5S ribosomal RNA [K01981]
- 124905435: 5S ribosomal RNA [K01981]
- 124905436: 5S ribosomal RNA [K01981]
- 124905437: 5S ribosomal RNA [K01981]
- 124905438: 5S ribosomal RNA [K01981]
- 124906193: small nucleolar RNA U3 [K14483]
- 124906194: small nucleolar RNA U3 [K14483]
- 124906195: small nucleolar RNA U3 [K14483]
- 124906377: small nucleolar RNA U3 [K14483]
- 124906378: small nucleolar RNA U3 [K14483]
- 124906379: small nucleolar RNA U3 [K14483]
- 124906380: small nucleolar RNA U3 [K14483]
- 124906381: small nucleolar RNA U3 [K14483]
- 124906382: small nucleolar RNA U3 [K14483]
- WDR36 (134430): WD repeat domain 36 [K14554]
- RPP25L (138716): ribonuclease P/MRP subunit p25 like [K14525; EC 3.1.26.5]
- CSNK2A1 (1457): casein kinase 2 alpha 1 [K03097; EC 2.7.11.1]
- CSNK2A2 (1459): casein kinase 2 alpha 2 [K03097; EC 2.7.11.1]
- CSNK2B (1460): casein kinase 2 beta [K03115]
- AFG2A (166378): AAA ATPase AFG2A [K14575]
- DKC1 (1736): dyskerin pseudouridine synthase 1 [K11131; EC 5.4.99.-]
- FBL (2091): fibrillarin [K14563; EC 2.1.1.-]
- XRN2 (22803): 5'-3' exoribonuclease 2 [K12619; EC 3.1.13.-]
- WDR43 (23160): WD repeat domain 43 [K14546]
- MDN1 (23195): midasin AAA ATPase 1 [K14572]
- GTPBP4 (23560): GTP binding protein 4 [K06943]
- REXO2 (25996): RNA exonuclease 2 [K13288; EC 3.1.-.-]
- GNL3 (26354): G protein nucleolar 3 [K14538]
- SNORD3B-1 (26851): small nucleolar RNA, C/D box 3B-1 [K14483]
- RRP7A (27341): ribosomal RNA processing 7 homolog A [K14545]
- CSNK2A3 (283106): casein kinase 2 alpha 3 [K03097; EC 2.7.11.1]
- NOB1 (28987): NIN1 (RPN12) binding protein 1 homolog [K11883]
- DROSHA (29102): drosha ribonuclease III [K03685; EC 3.1.26.3]
- NXT1 (29107): nuclear transport factor 2 like export factor 1 [K14285]
- GNL2 (29889): G protein nucleolar 2 [K14537]
- FBLL1 (345630): fibrillarin like 1 [K14563; EC 2.1.1.-]
- EIF6 (3692): eukaryotic translation initiation factor 6 [K03264]
- SNU13 (4809): small nuclear ribonucleoprotein 13 [K12845]
- NVL (4931): nuclear VCP like [K14571]
- NMD3 (51068): NMD3 ribosome export adaptor [K07562]
- FCF1 (51077): FCF1 rRNA-processing protein [K14566]
- UTP18 (51096): UTP18 small subunit processome component [K14553]
- SBDS (51119): SBDS ribosome maturation factor [K14574]
- POP5 (51367): POP5 ribonuclease P/MRP subunit [K03537; EC 3.1.26.5]
- NOP58 (51602): NOP58 ribonucleoprotein [K14565]
- GAR1 (54433): GAR1 ribonucleoprotein [K11128]
- XRN1 (54464): 5'-3' exoribonuclease 1 [K12618; EC 3.1.13.-]
- GNL3L (54552): G protein nucleolar 3 like [K14538]
- RPP25 (54913): ribonuclease P/MRP subunit p25 [K14525; EC 3.1.26.5]
- HEATR1 (55127): HEAT repeat containing 1 [K14550]
- RBM28 (55131): RNA binding motif protein 28 [K14573]
- NAT10 (55226): N-acetyltransferase 10 [K14521; EC 2.3.1.-]
- IMP3 (55272): IMP U3 small nucleolar ribonucleoprotein 3 [K14560]
- LSG1 (55341): large 60S subunit nuclear export GTPase 1 [K14539; EC 3.6.1.-]
- NOP10 (55505): NOP10 ribonucleoprotein [K11130]
- NHP2 (55651): NHP2 ribonucleoprotein [K11129]
- RIOK2 (55781): RIO kinase 2 [K07179; EC 2.7.11.1]
- UTP6 (55813): UTP6 small subunit processome component [K14557]
- NXT2 (55916): nuclear transport factor 2 like export factor 2 [K14285]
- NXF3 (56000): nuclear RNA export factor 3 [K14284]
- NXF2 (56001): nuclear RNA export factor 2 [K14284]
- REXO1 (57455): RNA exonuclease 1 homolog [K14570; EC 3.1.-.-]
- PWP2 (5822): PWP2 small subunit processome component [K14558]
- RAN (5901): RAN, member RAS oncogene family [K07936]
- RMRP (6023): RNA component of mitochondrial RNA processing endoribonuclease [K14576]
- NOL6 (65083): nucleolar protein 6 [K14544]
- TCOF1 (6949): treacle ribosome biogenesis factor 1 [K14562]
- NXF2B (728343): nuclear RNA export factor 2B [K14284]
- 728606
- XPO1 (7514): exportin 1 [K14290]
- SNORD3A (780851): small nucleolar RNA, C/D box 3A [K14483]
- SNORD3B-2 (780852): small nucleolar RNA, C/D box 3B-2 [K14483]
- SNORD3C (780853): small nucleolar RNA, C/D box 3C [K14483]
- SNORD3D (780854): small nucleolar RNA, C/D box 3D [K14483]
- EFL1 (79631): elongation factor like GTPase 1 [K14536; EC 3.6.5.-]
- REXO5 (81691): RNA exonuclease 5 [K14570; EC 3.1.-.-]
- RIOK1 (83732): RIO kinase 1 [K07178; EC 2.7.11.1]
- WDR75 (84128): WD repeat domain 75 [K14552]
- UTP15 (84135): UTP15 small subunit processome component [K14549]
- UTP4 (84916): UTP4 small subunit processome component [K14548]
- IMP4 (92856): IMP U3 small nucleolar ribonucleoprotein 4 [K14561]
- UTP14C (9724): UTP14C small subunit processome component [K14567]
- BMS1 (9790): BMS1 ribosome biogenesis factor [K14569]

[Related pathways]
- Ribosome

[References]
- Freed EF et al. When ribosomes go bad: diseases of ribosome biogenesis. Mol Biosyst 6:481-93 (2010) doi:10.1039/b919670f
- Perez-Fernandez J et al. The 90S preribosome is a multimodular structure that is assembled through a hierarchical mechanism. Mol Cell Biol 27:5414-29 (2007) doi:10.1128/MCB.00380-07
- Strunk BS and Karbstein K. Powering through ribosome assembly. RNA 15:2083-104 (2009) doi:10.1261/rna.1792109
- Granneman S and Baserga SJ. Ribosome biogenesis: of knobs and RNA processing. Exp Cell Res 296:43-50 (2004) doi:10.1016/j.yexcr.2004.03.016
- Kressler D et al. Driving ribosome assembly. Biochim Biophys Acta 1803:673-83 (2010) doi:10.1016/j.bbamcr.2009.10.009
